OptFlux repository model iWV1314: Drain reactions (Biosynthetic precursors)
Organism: an organism that the file does not name
17 reactions.

Boundary reactions, cytosol, leaves the system: alpha-D-glucose 6-phosphate_C6H13O9P; beta-D-glucose 6-phosphate_C6H13O9P; glycerone phosphate_C3H7O6P; 3-phospho-D-glycerate_C3H7O7P; phosphoenolpyruvate_C3H5O6P; beta-D-fructofuranose 6-phosphate_C6H13O9P; D-ribose 5-phosphate_C5H11O8P; D-erythrose 4-phosphate_C4H9O7P; D-glyceraldehyde 3-phosphate_C3H7O6P; acetyl-CoA_C23H38N7O17P3S; pyruvate_C3H4O3; 2-oxoglutarate_C5H6O5; oxaloacetate_C4H4O5.
Boundary reactions, mitochondria, leaves the system: acetyl-CoA_C23H38N7O17P3S; oxaloacetate_C4H4O5; 2-oxoglutarate_C5H6O5; succinyl-CoA_C25H40N7O19P3S.